Organism: Homo sapiens

Regulation collected from pathway and interaction resources:
- Signalling regulators without a cited paper, each inhibits [this gene product]: IFNG [Wang]
- AHR (Aryl hydrocarbon receptor) induces transcription of [this gene product] [CytReg, Pavlidis2021; PMID 16679317, 17900530]
- NFKB1 complex induces transcription of [this gene product] [CytReg, ExTRI; PMID 17900530, 8207245]
- NFKB1+NFKB2 complex induces transcription of [this gene product] [CytReg, ExTRI; PMID 17900530, 8207245]
- NFKB1+REL complex induces transcription of [this gene product] [CytReg, ExTRI; PMID 17900530, 8207245]
- NFKB1+RELA complex induces transcription of [this gene product] [CytReg, ExTRI; PMID 17900530, 8207245]
- NFKB1+RELB complex induces transcription of [this gene product] [CytReg, ExTRI; PMID 17900530, 8207245]
- NFKB2 complex induces transcription of [this gene product] [CytReg, ExTRI; PMID 17900530, 8207245]
- NFKB2+REL complex induces transcription of [this gene product] [CytReg, ExTRI; PMID 17900530, 8207245]
- NFKB2+RELA complex induces transcription of [this gene product] [CytReg, ExTRI; PMID 17900530, 8207245]
- NFKB2+RELB complex induces transcription of [this gene product] [CytReg, ExTRI; PMID 17900530, 8207245]
- REL complex induces transcription of [this gene product] [CytReg, ExTRI; PMID 17900530, 8207245]
- RELA complex induces transcription of [this gene product] [CytReg, ExTRI; PMID 17900530, 8207245]
- RELA+RELB complex induces transcription of [this gene product] [CytReg, ExTRI; PMID 17900530, 8207245]
- RELB complex induces transcription of [this gene product] [CytReg, ExTRI; PMID 17900530, 8207245]
- REL+RELA complex induces transcription of [this gene product] [CytReg, ExTRI; PMID 17900530, 8207245]
- REL+RELB complex induces transcription of [this gene product] [CytReg, ExTRI; PMID 17900530, 8207245]
- BCL6 (B-cell lymphoma 6 protein) induces transcription of [this gene product] [CytReg; PMID 21801248]
- CEBPB (CCAAT/enhancer-binding protein beta) induces transcription of [this gene product] [HTRI, HTRIdb, DoRothEA confidence D; PMID 16864713]
- EGR2 (E3 SUMO-protein ligase EGR2) induces transcription of [this gene product] [CytReg; PMID 23548837]
- FOXP3 (Forkhead box protein P3) regulates transcription of [this gene product] [HTRIdb; PMID 20554955]
- RELB (Transcription factor RelB) induces transcription of [this gene product] [CytReg, ReMap, DoRothEA confidence D; PMID 17900530]
- STAT6 (Signal transducer and activator of transcription 6) induces transcription of [this gene product] [CytReg; PMID 21801248]
- hsa-miR-17-5p targets the mRNA of [this gene product] [miRTarBase; PMID 19734348]
- hsa-miR-19b-3p targets the mRNA of [this gene product] [miRTarBase; PMID 33364805]

Intercellular roles and location: extracellular, intracellular, ligand, secreted

Target: CCL1
Identifier: P22362
Protein name: C-C motif chemokine 1